Thymol
Ovis aries, Comparative Toxicogenomics Database, MeSH D013943

Thymol affects the activity of protein:
- LDLR (PMID 15663186)
